TBC1D5: innate immunity interactions
Curated in InnateDB. Organism: Homo sapiens.

TBC1D5 interacts with POLR2F (transcriptional regulation; TBC1D5 dna). chromatin immunoprecipitation assay, lymphocyte, Burkitt lymphoma cell line, PMID 23994473